Model Exported from COBRA Toolbox (BioModels MODEL2408040004): Nicotinate and nicotinamide metabolism
Organism: an unnamed organism
16 reactions and 11 genes.

1. NAD10, EC 3.6.1.22
   H2O + NAD+ → Adenosine 5'-monophosphate + Nicotinamide D-ribonucleotide  (cytoplasm)
   Genes: COBRAProtein299 [MELS_0960]

2. NAD11, EC 3.1.3.5
   H2O + Nicotinamide D-ribonucleotide ⇌ Orthophosphate + N-Ribosylnicotinamide  (cytoplasm)
   Genes: COBRAProtein260 [MELS_0018]

3. NAD12, EC 2.4.2.1
   Orthophosphate + N-Ribosylnicotinamide ⇌ D-Ribose 1-phosphate + Nicotinamide  (cytoplasm)
   Genes: COBRAProtein252 [MELS_1150]

4. NAD5, EC 2.4.2.1
   Orthophosphate + Nicotinate D-ribonucleoside ⇌ Hydron + Nicotinic acid + D-Ribose 1-phosphate  (cytoplasm)
   Genes: COBRAProtein252 [MELS_1150]

5. NAD8, EC 6.3.4.21
   Adenosine 5'-diphosphate + Orthophosphate + Pyrophosphate + Nicotinate D-ribonucleotide ⇌ Adenosine 5'-triphosphate + H2O + Hydron + Nicotinic acid + 5-Phospho-alpha-D-ribose 1-diphosphate  (cytoplasm)
   Genes: COBRAProtein300 [MELS_2165]

6. NAD3, EC 2.7.1.23
   Adenosine 5'-triphosphate + NAD+ ⇌ Adenosine 5'-diphosphate + NADP+  (cytoplasm)
   Genes: COBRAProtein297 [MELS_1013]

7. NAD4, EC 2.7.7.18
   Adenosine 5'-triphosphate + Nicotinate D-ribonucleotide ⇌ Pyrophosphate + Deamino-NAD+  (cytoplasm)
   Genes: COBRAProtein298 [MELS_2066]

8. NAD6, EC 3.6.1.22
   H2O + Deamino-NAD+ → Adenosine 5'-monophosphate + Nicotinate D-ribonucleotide  (cytoplasm)
   Genes: COBRAProtein299 [MELS_0960]

9. NAD7, EC 3.1.3.5
   H2O + Nicotinate D-ribonucleotide → Orthophosphate + Nicotinate D-ribonucleoside  (cytoplasm)
   Genes: COBRAProtein260 [MELS_0018]

10. NAD9, EC 6.3.5.1
   Adenosine 5'-triphosphate + H2O + L-Glutamine + Deamino-NAD+ → L-Glutamate + Pyrophosphate + NAD+ + Adenosine 5'-monophosphate  (cytoplasm)
   Genes: COBRAProtein301 [MELS_2113]

11. NAD15, EC 6.3.5.1
   Adenosine 5'-triphosphate + Ammonia + Deamino-NAD+ → Pyrophosphate + NAD+ + Adenosine 5'-monophosphate  (cytoplasm)
   Genes: COBRAProtein301 [MELS_2113]

12. NAD15, EC 2.7.7.18
   Adenosine 5'-triphosphate + Nicotinamide D-ribonucleotide ⇌ Pyrophosphate + NAD+  (cytoplasm)
   Genes: COBRAProtein298 [MELS_2066]

13. NAD2, EC 2.4.2.19
   5-Phospho-alpha-D-ribose 1-diphosphate + Quinolinate → Carbon dioxide + Pyrophosphate + Nicotinate D-ribonucleotide  (cytoplasm)
   Genes: COBRAProtein296 [MELS_2154]

14. NAD16, EC 3.5.1.42
   H2O + Nicotinamide D-ribonucleotide → Ammonia + Nicotinate D-ribonucleotide  (cytoplasm)
   Genes: COBRAProtein373 [MELS_0936]

15. NAD13, EC 1.4.3.16
   L-Aspartate + Oxygen → Hydrogen Peroxide + Iminosuccinate  (cytoplasm)
   Genes: COBRAProtein302 [MELS_2155]

16. NAD1, EC 2.5.1.72
   Dihydroxyacetone phosphate + Iminosuccinate → 2 H2O + Orthophosphate + Quinolinate  (cytoplasm)
   Genes: COBRAProtein295 [MELS_2156]

Genes: COBRAProtein295, COBRAProtein296, COBRAProtein297, COBRAProtein298, COBRAProtein252, COBRAProtein299, COBRAProtein260, COBRAProtein300, COBRAProtein301, COBRAProtein302, COBRAProtein373